Inhibition of Ceramide Synthase leads to Increased sphingolipid-1-phosphate
Key event relationship 2697, AOP-Wiki
Upstream event: Inhibition of Ceramide Synthase
Downstream event: Increased sphingolipid-1-phosphate

Part of:
- Ceramide synthase inhibition leading to neural tube defects (AOP 449)